A KEGG ortholog group

Functional classification
- KEGG Orthology (KO) > Brite Hierarchies > Protein families: metabolism > Peptidases and inhibitors
- Enzymes > 3. Hydrolases > 3.4  Acting on peptide bonds (peptidases) > 3.4.15  Peptidyl-dipeptidases > 3.4.15.5  this ortholog
- Peptidases and inhibitors > Metallo peptidases > Family M3

This ortholog is peptidyl-dipeptidase Dcp.
KEGG ortholog K01284
Symbol: dcp
EC: 3.4.15.5

Genes in model organisms
- Escherichia coli K-12 MG1655: dcp

Cross-references
- COG: COG0339

References
- Henrich B et al. dcp gene of Escherichia coli: cloning, sequencing, transcript mapping, and characterization of the gene product. J Bacteriol 175:7290-300 (1993) PMID:8226676
